Automatic matches of the figure's words to Homo sapiens gene names (unchecked): POR

Caption: . Illustration of the dynamic assembly and disassembly of the dhurrin metabolon. Metabolon assembly involves recruitment of the soluble UGT to the ER-anchored P450s and POR and local accumulation of specific lipids resulting in biosynthesis of the insecticide dhurrin. Disassembly of the dhurrin metabolon results in release of the antifungal oxime intermediate. Thus, a single pathway confers resistance towards specific herbivores and pests governed by the dynamic assembly of enzymes in metabolons.
Paper: Dynamic metabolic solutions to the sessile life style of plants. Camilla Knudsen, et al. Nat Prod Rep. 2018 Nov 1;35(11):1140-1155. PMC6254060, Fig. 1
Pathway figure: Dynamic metabolic solutions to the sessile life style of plants
